Reaction: Na(+) (MNXM27) [side 1] + D-glyceraldehyde (MNXM435) [side 1] = Na(+) (MNXM27) [side 2] + D-glyceraldehyde (MNXM435) [side 2]
Mass and charge balanced. Transport between compartments.
Compounds:
- Na(+) (MNXM27; chebi:29101), Na, charge 1, SMILES [Na+]
- D-glyceraldehyde (MNXM435; chebi:17378), C3H6O3, charge 0, SMILES O=C[C@H](O)CO

The same reaction in each source database:
- BiGG: D-Glyceraldehyde [cytosol] + Sodium [cytosol] = D-Glyceraldehyde [extracellular] + Sodium [extracellular]
- VMH: Sodium [extracellular] + D-Glyceraldehyde [extracellular] => Sodium [cytosol] + D-Glyceraldehyde [cytosol]

Names: Transport of Glyceraldehyde

Source identifiers: BiGG GLYALDtr, VMH GLYALDtr
MetaNetX MNXR157844
